perfluorooctane sulfonic acid (part 6 of 39)
Mus musculus, Comparative Toxicogenomics Database, MeSH C076994

- [perfluorooctane sulfonic acid co-treated with Cellulose] results in decreased expression of CBX5 mRNA (PMID 36331819)
- [perfluorooctane sulfonic acid co-treated with Inulin] results in decreased expression of CBX6 mRNA (PMID 36331819)
- [perfluorooctane sulfonic acid co-treated with Cellulose] results in decreased expression of CBX8 mRNA (PMID 36331819)
- [perfluorooctane sulfonic acid co-treated with Cellulose] results in increased expression of CCDC107 mRNA (PMID 36331819)
- [perfluorooctane sulfonic acid co-treated with Inulin] results in increased expression of CCDC107 mRNA (PMID 36331819)
- [perfluorooctane sulfonic acid co-treated with Pectins] results in increased expression of CCDC107 mRNA (PMID 36331819)
- [perfluorooctane sulfonic acid co-treated with Cellulose] results in increased expression of CCDC115 mRNA (PMID 36331819)
- [perfluorooctane sulfonic acid co-treated with Cellulose] results in decreased expression of CCDC117 mRNA (PMID 36331819)
- [perfluorooctane sulfonic acid co-treated with Cellulose] results in increased expression of CCDC120 mRNA (PMID 36331819)
- [perfluorooctane sulfonic acid co-treated with Pectins] results in increased expression of CCDC120 mRNA (PMID 36331819)
- [perfluorooctane sulfonic acid co-treated with Cellulose] results in increased expression of CCDC122 mRNA (PMID 36331819)
- [perfluorooctane sulfonic acid co-treated with Pectins] results in increased expression of CCDC122 mRNA (PMID 36331819)
- [perfluorooctane sulfonic acid co-treated with Cellulose] results in decreased expression of CCDC138 mRNA (PMID 36331819)
- [perfluorooctane sulfonic acid co-treated with Pectins] results in increased expression of CCDC146 mRNA (PMID 36331819)
- [perfluorooctane sulfonic acid co-treated with Cellulose] results in decreased expression of CCDC151 mRNA (PMID 36331819)
- [perfluorooctane sulfonic acid co-treated with Cellulose] results in decreased expression of CCDC157 mRNA (PMID 36331819)
- [perfluorooctane sulfonic acid co-treated with Pectins] results in decreased expression of CCDC157 mRNA (PMID 36331819)
- [perfluorooctane sulfonic acid co-treated with Inulin] results in increased expression of CCDC159 mRNA (PMID 36331819)
- [perfluorooctane sulfonic acid co-treated with Cellulose] results in decreased expression of CCDC162 mRNA (PMID 36331819)
- [perfluorooctane sulfonic acid co-treated with Inulin] results in decreased expression of CCDC162 mRNA (PMID 36331819)
- [perfluorooctane sulfonic acid co-treated with Pectins] results in decreased expression of CCDC162 mRNA (PMID 36331819)
- [perfluorooctane sulfonic acid co-treated with Inulin] results in decreased expression of CCDC163 mRNA (PMID 36331819)
- [perfluorooctane sulfonic acid co-treated with Cellulose] results in decreased expression of CCDC167 mRNA (PMID 36331819)
- [perfluorooctane sulfonic acid co-treated with Pectins] results in increased expression of CCDC181 mRNA (PMID 36331819)
- [perfluorooctane sulfonic acid co-treated with Cellulose] results in decreased expression of CCDC186 mRNA (PMID 36331819)
- [perfluorooctane sulfonic acid co-treated with Inulin] results in decreased expression of CCDC198 mRNA (PMID 36331819)
- [perfluorooctane sulfonic acid co-treated with Cellulose] results in decreased expression of CCDC25 mRNA (PMID 36331819)
- [perfluorooctane sulfonic acid co-treated with Pectins] results in decreased expression of CCDC25 mRNA (PMID 36331819)
- [perfluorooctane sulfonic acid co-treated with Cellulose] results in increased expression of CCDC28A mRNA (PMID 36331819)
- [perfluorooctane sulfonic acid co-treated with Pectins] results in increased expression of CCDC28A mRNA (PMID 36331819)
- [perfluorooctane sulfonic acid co-treated with Inulin] results in decreased expression of CCDC3 mRNA (PMID 36331819)
- [perfluorooctane sulfonic acid co-treated with Cellulose] results in increased expression of CCDC34 mRNA (PMID 36331819)
- [perfluorooctane sulfonic acid co-treated with Pectins] results in increased expression of CCDC34 mRNA (PMID 36331819)
- [perfluorooctane sulfonic acid co-treated with Inulin] results in decreased expression of CCDC8 mRNA (PMID 36331819)
- [perfluorooctane sulfonic acid co-treated with Cellulose] results in increased expression of CCDC80 mRNA (PMID 36331819)
- [perfluorooctane sulfonic acid co-treated with Inulin] results in decreased expression of CCDC80 mRNA (PMID 36331819)
- [perfluorooctane sulfonic acid co-treated with Cellulose] results in decreased expression of CCDC82 mRNA (PMID 36331819)
- [perfluorooctane sulfonic acid co-treated with Cellulose] results in increased expression of CCDC86 mRNA (PMID 36331819)
- [perfluorooctane sulfonic acid co-treated with Inulin] results in increased expression of CCDC86 mRNA (PMID 36331819)
- [perfluorooctane sulfonic acid co-treated with Pectins] results in decreased expression of CCDC9 mRNA (PMID 36331819)
- [perfluorooctane sulfonic acid co-treated with Cellulose] results in decreased expression of CCDC97 mRNA (PMID 36331819)
- [perfluorooctane sulfonic acid co-treated with Cellulose] results in increased expression of CCHCR1 mRNA (PMID 36331819)
- [perfluorooctane sulfonic acid co-treated with Inulin] results in decreased expression of CCL22 mRNA (PMID 36331819)
- [perfluorooctane sulfonic acid co-treated with Cellulose] results in decreased expression of CCL25 mRNA (PMID 36331819)
- [perfluorooctane sulfonic acid co-treated with Cellulose] results in increased expression of CCL6 mRNA (PMID 36331819)
- [perfluorooctane sulfonic acid co-treated with Cellulose] results in increased expression of CCL9 mRNA (PMID 36331819)
- [perfluorooctane sulfonic acid co-treated with Pectins] results in increased expression of CCL9 mRNA (PMID 36331819)
- [perfluorooctane sulfonic acid co-treated with Cellulose] results in increased expression of CCNA2 mRNA (PMID 36331819)
- [perfluorooctane sulfonic acid co-treated with Cellulose] results in increased expression of CCNB2 mRNA (PMID 36331819)
- [perfluorooctane sulfonic acid co-treated with Pectins] results in increased expression of CCNB2 mRNA (PMID 36331819)
- [perfluorooctane sulfonic acid co-treated with Pectins] results in decreased expression of CCNB2-PS mRNA (PMID 36331819)
- 2,3-bis(4-hydroxyphenyl)-propionitrile promotes the reaction [perfluorooctane sulfonic acid results in decreased expression of CCND1 protein] (PMID 34303733)
- 4,4',4''-(4-propyl-((1)H)-pyrazole-1,3,5-triyl) tris-phenol inhibits the reaction [perfluorooctane sulfonic acid results in decreased expression of CCND1 protein] (PMID 34303733)
- [perfluorooctane sulfonic acid co-treated with Inulin] results in decreased expression of CCND1 mRNA (PMID 36331819)
- [perfluorooctane sulfonic acid co-treated with Inulin] results in decreased expression of CCND2 mRNA (PMID 36331819)
- [perfluorooctane sulfonic acid co-treated with Inulin] results in decreased expression of CCNE1 mRNA (PMID 36331819)
- [perfluorooctane sulfonic acid co-treated with Cellulose] results in decreased expression of CCNE2 mRNA (PMID 36331819)
- [perfluorooctane sulfonic acid co-treated with Cellulose] results in decreased expression of CCNF mRNA (PMID 36331819)
- [perfluorooctane sulfonic acid co-treated with Inulin] results in decreased expression of CCNF mRNA (PMID 36331819)
- [perfluorooctane sulfonic acid co-treated with Pectins] results in decreased expression of CCNF mRNA (PMID 36331819)
- [perfluorooctane sulfonic acid co-treated with Cellulose] results in increased expression of CCNG1 mRNA (PMID 36331819)
- [perfluorooctane sulfonic acid co-treated with Pectins] results in increased expression of CCNG1 mRNA (PMID 36331819)
- [perfluorooctane sulfonic acid co-treated with Cellulose] results in decreased expression of CCNG2 mRNA (PMID 36331819)
- [perfluorooctane sulfonic acid co-treated with Cellulose] results in decreased expression of CCNI mRNA (PMID 36331819)
- [perfluorooctane sulfonic acid co-treated with Cellulose] results in decreased expression of CCNL1 mRNA (PMID 36331819)
- [perfluorooctane sulfonic acid co-treated with Cellulose] results in decreased expression of CCNT1 mRNA (PMID 36331819)
- [perfluorooctane sulfonic acid co-treated with Cellulose] results in decreased expression of CCNY mRNA (PMID 36331819)
- [perfluorooctane sulfonic acid co-treated with Cellulose] results in increased expression of CCR1 mRNA (PMID 36331819)
- [perfluorooctane sulfonic acid co-treated with Inulin] results in decreased expression of CCR1 mRNA (PMID 36331819)
- [perfluorooctane sulfonic acid co-treated with Cellulose] results in increased expression of CCT2 mRNA (PMID 36331819)
- [perfluorooctane sulfonic acid co-treated with Cellulose] results in increased expression of CCT3 mRNA (PMID 36331819)
- [perfluorooctane sulfonic acid co-treated with Cellulose] results in increased expression of CCT6A mRNA (PMID 36331819)
- [perfluorooctane sulfonic acid co-treated with Pectins] results in decreased expression of CCT6B mRNA (PMID 36331819)
- [perfluorooctane sulfonic acid co-treated with Cellulose] results in increased expression of CCT7 mRNA (PMID 36331819)
- [perfluorooctane sulfonic acid co-treated with Cellulose] results in increased expression of CD14 mRNA (PMID 36331819)
- [perfluorooctane sulfonic acid co-treated with Cellulose] results in decreased expression of CD164 mRNA (PMID 36331819)
- [perfluorooctane sulfonic acid co-treated with Inulin] results in decreased expression of CD164 mRNA (PMID 36331819)
- [perfluorooctane sulfonic acid co-treated with Cellulose] results in increased expression of CD1D1 mRNA (PMID 36331819)
- [perfluorooctane sulfonic acid co-treated with Inulin] results in increased expression of CD1D1 mRNA (PMID 36331819)
- [perfluorooctane sulfonic acid co-treated with Pectins] results in increased expression of CD1D1 mRNA (PMID 36331819)
- [perfluorooctane sulfonic acid co-treated with Inulin] results in decreased expression of CD200R1 mRNA (PMID 36331819)
- [perfluorooctane sulfonic acid co-treated with Pectins] results in increased expression of CD207 mRNA (PMID 36331819)
- [perfluorooctane sulfonic acid co-treated with Pectins] results in decreased expression of CD209B mRNA (PMID 36331819)
- [perfluorooctane sulfonic acid co-treated with Inulin] results in decreased expression of CD24A mRNA (PMID 36331819)
- [perfluorooctane sulfonic acid co-treated with Cellulose] results in increased expression of CD276 mRNA (PMID 36331819)
- [perfluorooctane sulfonic acid co-treated with Pectins] results in increased expression of CD276 mRNA (PMID 36331819)
- [perfluorooctane sulfonic acid co-treated with Cellulose] results in increased expression of CD300C2 mRNA (PMID 36331819)
- [perfluorooctane sulfonic acid co-treated with Cellulose] results in increased expression of CD300LD mRNA (PMID 36331819)
- [perfluorooctane sulfonic acid co-treated with Cellulose] results in decreased expression of CD302 mRNA (PMID 36331819)
- [perfluorooctane sulfonic acid co-treated with Pectins] results in decreased expression of CD320 mRNA (PMID 36331819)
- [Dietary Fats co-treated with perfluorooctane sulfonic acid] results in increased expression of CD36 mRNA (PMID 32979393)
- [perfluorooctane sulfonic acid co-treated with Cellulose] results in increased expression of CD36 mRNA (PMID 36331819)
- [perfluorooctane sulfonic acid co-treated with Dietary Fats co-treated with Dietary Carbohydrates] results in increased expression of CD36 mRNA (PMID 32991729)
- [perfluorooctane sulfonic acid co-treated with Ethanol] results in increased expression of CD36 mRNA (PMID 40347464)
- [perfluorooctane sulfonic acid co-treated with Inulin] results in increased expression of CD36 mRNA (PMID 36331819)
- [perfluorooctane sulfonic acid co-treated with Pectins] results in increased expression of CD36 mRNA (PMID 36331819)
- [perfluorooctane sulfonic acid co-treated with Cellulose] results in decreased expression of CD4 mRNA (PMID 36331819)
- [perfluorooctane sulfonic acid co-treated with Pectins] results in decreased expression of CD4 mRNA (PMID 36331819)
- [perfluorooctane sulfonic acid co-treated with Cellulose] results in increased expression of CD52 mRNA (PMID 36331819)
- [perfluorooctane sulfonic acid co-treated with Cellulose] results in increased expression of CD53 mRNA (PMID 36331819)
- [perfluorooctane sulfonic acid co-treated with Cellulose] results in increased expression of CD63 mRNA (PMID 36331819)
- [perfluorooctane sulfonic acid co-treated with Inulin] results in decreased expression of CD63 mRNA (PMID 36331819)
- [perfluorooctane sulfonic acid co-treated with Cellulose] results in increased expression of CD68 mRNA (PMID 36331819)
- [perfluorooctane sulfonic acid co-treated with Pectins] results in increased expression of CD69 mRNA (PMID 36331819)
- [perfluorooctane sulfonic acid co-treated with Cellulose] results in increased expression of CD74 mRNA (PMID 36331819)
- [perfluorooctane sulfonic acid co-treated with Pectins] results in increased expression of CD79A mRNA (PMID 36331819)
- [perfluorooctane sulfonic acid co-treated with Pectins] results in increased expression of CD79B mRNA (PMID 36331819)
- [perfluorooctane sulfonic acid co-treated with Pectins] results in increased expression of CD81 mRNA (PMID 36331819)
- [perfluorooctane sulfonic acid co-treated with Cellulose] results in increased expression of CD83 mRNA (PMID 36331819)
- [perfluorooctane sulfonic acid co-treated with Inulin] results in decreased expression of CD83 mRNA (PMID 36331819)
- [perfluorooctane sulfonic acid co-treated with Pectins] results in increased expression of CD83 mRNA (PMID 36331819)
- [perfluorooctane sulfonic acid co-treated with Inulin] results in decreased expression of CD84 mRNA (PMID 36331819)
- [perfluorooctane sulfonic acid co-treated with Cellulose] results in increased expression of CD9 mRNA (PMID 36331819)
- [perfluorooctane sulfonic acid co-treated with Inulin] results in decreased expression of CD9 mRNA (PMID 36331819)
- [perfluorooctane sulfonic acid co-treated with Pectins] results in increased expression of CD9 mRNA (PMID 36331819)
- [perfluorooctane sulfonic acid co-treated with Cellulose] results in increased expression of CDA mRNA (PMID 36331819)
- [perfluorooctane sulfonic acid co-treated with Inulin] results in increased expression of CDA mRNA (PMID 36331819)
- [perfluorooctane sulfonic acid co-treated with Pectins] results in increased expression of CDA mRNA (PMID 36331819)
- [perfluorooctane sulfonic acid co-treated with Cellulose] results in decreased expression of CDADC1 mRNA (PMID 36331819)
- [perfluorooctane sulfonic acid co-treated with Pectins] results in decreased expression of CDADC1 mRNA (PMID 36331819)
- [perfluorooctane sulfonic acid co-treated with Cellulose] results in decreased expression of CDC14B mRNA (PMID 36331819)
- [perfluorooctane sulfonic acid co-treated with Cellulose] results in increased expression of CDC20 mRNA (PMID 36331819)
- [perfluorooctane sulfonic acid co-treated with Pectins] results in increased expression of CDC20 mRNA (PMID 36331819)
- [perfluorooctane sulfonic acid co-treated with Cellulose] results in decreased expression of CDC26 mRNA (PMID 36331819)
- [perfluorooctane sulfonic acid co-treated with Cellulose] results in increased expression of CDC34 mRNA (PMID 36331819)
- [perfluorooctane sulfonic acid co-treated with Inulin] results in increased expression of CDC34 mRNA (PMID 36331819)
- [perfluorooctane sulfonic acid co-treated with Pectins] results in increased expression of CDC34 mRNA (PMID 36331819)
- [perfluorooctane sulfonic acid co-treated with Cellulose] results in decreased expression of CDC37L1 mRNA (PMID 36331819)
- [perfluorooctane sulfonic acid co-treated with Pectins] results in decreased expression of CDC37L1 mRNA (PMID 36331819)
- [perfluorooctane sulfonic acid co-treated with Cellulose] results in decreased expression of CDC42BPB mRNA (PMID 36331819)
- [perfluorooctane sulfonic acid co-treated with Inulin] results in decreased expression of CDC42EP5 mRNA (PMID 36331819)
- [perfluorooctane sulfonic acid co-treated with Cellulose] results in increased expression of CDC42SE1 mRNA (PMID 36331819)
- [perfluorooctane sulfonic acid co-treated with Pectins] results in increased expression of CDC42SE1 mRNA (PMID 36331819)
- [perfluorooctane sulfonic acid co-treated with Cellulose] results in increased expression of CDC42SE2 mRNA (PMID 36331819)
- [perfluorooctane sulfonic acid co-treated with Inulin] results in increased expression of CDC45 mRNA (PMID 36331819)
- [perfluorooctane sulfonic acid co-treated with Cellulose] results in decreased expression of CDC5L mRNA (PMID 36331819)
- [perfluorooctane sulfonic acid co-treated with Inulin] results in decreased expression of CDC5L mRNA (PMID 36331819)
- [perfluorooctane sulfonic acid co-treated with Cellulose] results in increased expression of CDCA2 mRNA (PMID 36331819)
- [perfluorooctane sulfonic acid co-treated with Pectins] results in increased expression of CDCA2 mRNA (PMID 36331819)
- [perfluorooctane sulfonic acid co-treated with Cellulose] results in increased expression of CDCA3 mRNA (PMID 36331819)
- [perfluorooctane sulfonic acid co-treated with Cellulose] results in increased expression of CDCA8 mRNA (PMID 36331819)
- [perfluorooctane sulfonic acid co-treated with Inulin] results in decreased expression of CDH1 mRNA (PMID 36331819)
- [perfluorooctane sulfonic acid co-treated with Tretinoin] results in decreased expression of CDH1 mRNA (PMID 23948355)
- [perfluorooctane sulfonic acid co-treated with Cellulose] results in increased expression of CDH15 mRNA (PMID 36331819)
- [perfluorooctane sulfonic acid co-treated with Inulin] results in increased expression of CDH15 mRNA (PMID 36331819)
- [perfluorooctane sulfonic acid co-treated with Inulin] results in decreased expression of CDH3 mRNA (PMID 36331819)
- [perfluorooctane sulfonic acid co-treated with Cellulose] results in increased expression of CDH5 mRNA (PMID 36331819)
- [perfluorooctane sulfonic acid co-treated with Cellulose] results in increased expression of CDHR5 mRNA (PMID 36331819)
- [perfluorooctane sulfonic acid co-treated with Pectins] results in increased expression of CDHR5 mRNA (PMID 36331819)
- [perfluorooctane sulfonic acid co-treated with Cellulose] results in decreased expression of CDIP1 mRNA (PMID 36331819)
- [perfluorooctane sulfonic acid co-treated with Cellulose] results in increased expression of CDK1 mRNA (PMID 36331819)
- [perfluorooctane sulfonic acid co-treated with Cellulose] results in increased expression of CDK11B mRNA (PMID 36331819)
- [perfluorooctane sulfonic acid co-treated with Pectins] results in decreased expression of CDK13 mRNA (PMID 36331819)
- [perfluorooctane sulfonic acid co-treated with Cellulose] results in increased expression of CDK18 mRNA (PMID 36331819)
- [perfluorooctane sulfonic acid co-treated with Inulin] results in increased expression of CDK18 mRNA (PMID 36331819)
- [perfluorooctane sulfonic acid co-treated with Pectins] results in increased expression of CDK18 mRNA (PMID 36331819)
- [perfluorooctane sulfonic acid co-treated with Pectins] results in decreased expression of CDK2 mRNA (PMID 36331819)
- [perfluorooctane sulfonic acid co-treated with Cellulose] results in increased expression of CDK2AP2 mRNA (PMID 36331819)
- [perfluorooctane sulfonic acid co-treated with Cellulose] results in increased expression of CDK4 mRNA (PMID 36331819)
- [perfluorooctane sulfonic acid co-treated with Inulin] results in increased expression of CDK4 mRNA (PMID 36331819)
- [perfluorooctane sulfonic acid co-treated with Pectins] results in increased expression of CDK4 mRNA (PMID 36331819)
- [perfluorooctane sulfonic acid co-treated with Cellulose] results in increased expression of CDKL3 mRNA (PMID 36331819)
- [perfluorooctane sulfonic acid co-treated with Inulin] results in decreased expression of CDKN1A mRNA (PMID 36331819)
- [perfluorooctane sulfonic acid co-treated with Inulin] results in decreased expression of CDKN1B mRNA (PMID 36331819)
- [perfluorooctane sulfonic acid co-treated with Cellulose] results in increased expression of CDKN1C mRNA (PMID 36331819)
- [perfluorooctane sulfonic acid co-treated with Pectins] results in increased expression of CDKN1C mRNA (PMID 36331819)
- [perfluorooctane sulfonic acid co-treated with Cellulose] results in decreased expression of CDKN2AIP mRNA (PMID 36331819)
- [perfluorooctane sulfonic acid co-treated with Cellulose] results in increased expression of CDKN2C mRNA (PMID 36331819)
- [perfluorooctane sulfonic acid co-treated with Pectins] results in increased expression of CDKN2C mRNA (PMID 36331819)
- [perfluorooctane sulfonic acid co-treated with Pectins] results in increased expression of CDKN2D mRNA (PMID 36331819)
- [perfluorooctane sulfonic acid co-treated with Cellulose] results in increased expression of CDKN3 mRNA (PMID 36331819)
- [perfluorooctane sulfonic acid co-treated with Pectins] results in increased expression of CDKN3 mRNA (PMID 36331819)
- [perfluorooctane sulfonic acid co-treated with Cellulose] results in decreased expression of CDO1 mRNA (PMID 36331819)
- [perfluorooctane sulfonic acid co-treated with Pectins] results in decreased expression of CDO1 mRNA (PMID 36331819)
- [perfluorooctane sulfonic acid co-treated with Cellulose] results in increased expression of CDPF1 mRNA (PMID 36331819)
- [perfluorooctane sulfonic acid co-treated with Pectins] results in increased expression of CDPF1 mRNA (PMID 36331819)
- [perfluorooctane sulfonic acid co-treated with Pectins] results in decreased expression of CDS1 mRNA (PMID 36331819)
- [perfluorooctane sulfonic acid co-treated with Cellulose] results in increased expression of CDS2 mRNA (PMID 36331819)
- [perfluorooctane sulfonic acid co-treated with Inulin] results in increased expression of CDS2 mRNA (PMID 36331819)
- [perfluorooctane sulfonic acid co-treated with Pectins] results in increased expression of CDS2 mRNA (PMID 36331819)
- [perfluorooctane sulfonic acid co-treated with Cellulose] results in decreased expression of CEACAM1 mRNA (PMID 36331819)
- [perfluorooctane sulfonic acid co-treated with Inulin] results in decreased expression of CEACAM1 mRNA (PMID 36331819)
- [perfluorooctane sulfonic acid co-treated with Pectins] results in decreased expression of CEACAM1 mRNA (PMID 36331819)
- [perfluorooctane sulfonic acid co-treated with Cellulose] results in decreased expression of CEBPA mRNA (PMID 36331819)
- [perfluorooctane sulfonic acid co-treated with Inulin] results in decreased expression of CEBPD mRNA (PMID 36331819)
- [perfluorooctane sulfonic acid co-treated with Cellulose] results in increased expression of CEBPE mRNA (PMID 36331819)
- [perfluorooctane sulfonic acid co-treated with Inulin] results in increased expression of CEBPE mRNA (PMID 36331819)
- [perfluorooctane sulfonic acid co-treated with Inulin] results in decreased expression of CEBPG mRNA (PMID 36331819)
- [perfluorooctane sulfonic acid co-treated with Pectins] results in decreased expression of CEBPG mRNA (PMID 36331819)
- [perfluorooctane sulfonic acid co-treated with Inulin] results in increased expression of CEBPZOS mRNA (PMID 36331819)
- [perfluorooctane sulfonic acid co-treated with Cellulose] results in decreased expression of CECR2 mRNA (PMID 36331819)
- [perfluorooctane sulfonic acid co-treated with Cellulose] results in decreased expression of CELA1 mRNA (PMID 36331819)
- [perfluorooctane sulfonic acid co-treated with Pectins] results in decreased expression of CELA1 mRNA (PMID 36331819)
- [perfluorooctane sulfonic acid co-treated with Cellulose] results in increased expression of CELA3B mRNA (PMID 36331819)
- [perfluorooctane sulfonic acid co-treated with Pectins] results in increased expression of CELA3B mRNA (PMID 36331819)
- [perfluorooctane sulfonic acid co-treated with Cellulose] results in decreased expression of CELF1 mRNA (PMID 36331819)
- [perfluorooctane sulfonic acid co-treated with Inulin] results in decreased expression of CELF1 mRNA (PMID 36331819)
- [perfluorooctane sulfonic acid co-treated with Inulin] results in increased expression of CELF2 mRNA (PMID 36331819)
- [perfluorooctane sulfonic acid co-treated with Pectins] results in increased expression of CELF2 mRNA (PMID 36331819)
- [perfluorooctane sulfonic acid co-treated with Cellulose] results in decreased expression of CELSR1 mRNA (PMID 36331819)
- [perfluorooctane sulfonic acid co-treated with Inulin] results in decreased expression of CELSR1 mRNA (PMID 36331819)
- [perfluorooctane sulfonic acid co-treated with Pectins] results in decreased expression of CELSR1 mRNA (PMID 36331819)
- [perfluorooctane sulfonic acid co-treated with Pectins] results in decreased expression of CEND1 mRNA (PMID 36331819)
- [perfluorooctane sulfonic acid co-treated with Pectins] results in decreased expression of CENPC1 mRNA (PMID 36331819)
- [perfluorooctane sulfonic acid co-treated with Inulin] results in decreased expression of CENPE mRNA (PMID 36331819)
- [perfluorooctane sulfonic acid co-treated with Cellulose] results in increased expression of CENPF mRNA (PMID 36331819)
- [perfluorooctane sulfonic acid co-treated with Cellulose] results in increased expression of CENPT mRNA (PMID 36331819)
- [perfluorooctane sulfonic acid co-treated with Cellulose] results in increased expression of CENPX mRNA (PMID 36331819)
- [perfluorooctane sulfonic acid co-treated with Inulin] results in increased expression of CENPX mRNA (PMID 36331819)
- [perfluorooctane sulfonic acid co-treated with Pectins] results in increased expression of CENPX mRNA (PMID 36331819)
- [perfluorooctane sulfonic acid co-treated with Inulin] results in decreased expression of CEP170 mRNA (PMID 36331819)
- [perfluorooctane sulfonic acid co-treated with Pectins] results in decreased expression of CEP170B mRNA (PMID 36331819)
- [perfluorooctane sulfonic acid co-treated with Cellulose] results in increased expression of CEP192 mRNA (PMID 36331819)
- [perfluorooctane sulfonic acid co-treated with Pectins] results in decreased expression of CEP290 mRNA (PMID 36331819)
- [perfluorooctane sulfonic acid co-treated with Inulin] results in decreased expression of CEP350 mRNA (PMID 36331819)
- [perfluorooctane sulfonic acid co-treated with Cellulose] results in increased expression of CEP70 mRNA (PMID 36331819)
- [perfluorooctane sulfonic acid co-treated with Inulin] results in increased expression of CEP70 mRNA (PMID 36331819)
- [perfluorooctane sulfonic acid co-treated with Pectins] results in increased expression of CEP78 mRNA (PMID 36331819)
- [perfluorooctane sulfonic acid co-treated with Cellulose] results in increased expression of CEP83 mRNA (PMID 36331819)
- [perfluorooctane sulfonic acid co-treated with Cellulose] results in decreased expression of CEP85L mRNA (PMID 36331819)
- [perfluorooctane sulfonic acid co-treated with Cellulose] results in increased expression of CEPT1 mRNA (PMID 36331819)
- [perfluorooctane sulfonic acid co-treated with Inulin] results in increased expression of CEPT1 mRNA (PMID 36331819)
- [perfluorooctane sulfonic acid co-treated with Pectins] results in increased expression of CEPT1 mRNA (PMID 36331819)
- [perfluorooctane sulfonic acid co-treated with Inulin] results in decreased expression of CERCAM mRNA (PMID 36331819)
- [perfluorooctane sulfonic acid co-treated with Inulin] results in decreased expression of CERK mRNA (PMID 36331819)
- [perfluorooctane sulfonic acid co-treated with Cellulose] results in increased expression of CERS2 mRNA (PMID 36331819)
- [perfluorooctane sulfonic acid co-treated with Inulin] results in increased expression of CERS2 mRNA (PMID 36331819)
- [perfluorooctane sulfonic acid co-treated with Cellulose] results in increased expression of CERS6 mRNA (PMID 36331819)
- [perfluorooctane sulfonic acid co-treated with Pectins] results in increased expression of CERS6 mRNA (PMID 36331819)
- [perfluorooctane sulfonic acid co-treated with Dietary Fats co-treated with Dietary Carbohydrates] results in increased expression of CES1 protein (PMID 32991729)
- [perfluorooctane sulfonic acid co-treated with Inulin] results in decreased expression of CES1B mRNA (PMID 36331819)
- [perfluorooctane sulfonic acid co-treated with Pectins] results in decreased expression of CES1B mRNA (PMID 36331819)
- [perfluorooctane sulfonic acid co-treated with Pectins] results in decreased expression of CES1C mRNA (PMID 36331819)
- [perfluorooctane sulfonic acid co-treated with Cellulose] results in increased expression of CES1D mRNA (PMID 36331819)
- [perfluorooctane sulfonic acid co-treated with Inulin] results in increased expression of CES1D mRNA (PMID 36331819)
- [perfluorooctane sulfonic acid co-treated with Cellulose] results in increased expression of CES1E mRNA (PMID 36331819)
- [perfluorooctane sulfonic acid co-treated with Inulin] results in increased expression of CES1E mRNA (PMID 36331819)
- [perfluorooctane sulfonic acid co-treated with Inulin] results in increased expression of CES1F mRNA (PMID 36331819)
- [Dietary Fats co-treated with perfluorooctane sulfonic acid] results in increased expression of CES1G mRNA (PMID 32979393)
- [perfluorooctane sulfonic acid co-treated with Cellulose] results in increased expression of CES1G mRNA (PMID 36331819)
- [perfluorooctane sulfonic acid co-treated with Inulin] results in increased expression of CES1G mRNA (PMID 36331819)
